Atf6 (MGI:MGI:1926157)
Organism: Mus musculus
Type: Gene Ontology causal activity model

Annotated activities:
- Atf6 acts causally upstream of or within positive regulation of transcription by RNA polymerase II [direct assay: PMID 19615339]
- Atf6 acts causally upstream of or within positive regulation of autophagy (input Becn1) [sequence orthology: PMID 28747345]